Pathway figure: Signaling pathway analysis of genes in cluster 5 using KEGG database (A) Gene expression profile during functional unloading (B) Heatmap of DEGs with p
Paper: Fibro-adipogenic progenitor cells in skeletal muscle unloading: metabolic and functional impairments. Margarita Sorokina, et al. Skelet Muscle. 2024;14(NA). PMC11622572, F7
Text mining of the figure suggests these Homo sapiens genes: PLTP, HMGCS1, APOC3, APOA2, APOA1, APOA5, CD36, FABP4, SLC27A6, RXRA, FABP5, LPL, FABP1, OLR1, SLC27A4, SCP2, PLIN1, ACOX1, PLIN4, EHHADH, ACADL, CPT2, ANGPTL4, ADIPOQ, SORBS1

Caption: Signaling pathway analysis of genes in cluster 5 using KEGG database (A) Gene expression profile during functional unloading (B) Heatmap of DEGs with p.adj < 0.01 in PPAR signaling pathway (C) Visualization of KEGG PPAR signal pathway. Downregulated genes in comparisons HS7 vs. Contr and HS14 vs. Contr are highlighted in red
